Drug: Rimcazole hydrochloride (USAN)
KEGG drug D02684

Properties
Formula: C21H27N3. 2HCl
Exact mass: 393.1739
Mol weight: 394.38

Efficacy
Antipsychotic, Sigma receptor antagonist

Targets
SIGMAR1

Classification
Target-based classification of drugs > Transporters > Other transporters > Auxiliary transport proteins (TC:8.A) > SIGMAR1

Cross-references
CAS: 75859-03-9
PubChem: 17396853
LigandBox: D02684
